Protoporphyrin-IX biosynthesis in Aliivibrio fischeri (strain MJ11) (Vibrio fischeri)

Class: Porphyrin-containing compound metabolism

Sub-pathway: 5-aminolevulinate from L-glutamyl-tRNA(Glu)
Step 1 of 2: Glutamyl-tRNA reductase, gene hemA (VFMJ11_0803), UniProt B5FBW9, EC 1.2.1.70
  (S)-4-amino-5-oxopentanoate + tRNA(Glu) + NADP(+) = L-glutamyl-tRNA(Glu) + NADPH + H(+) [RHEA:12344]
  Function: Catalyzes the NADPH-dependent reduction of glutamyl-tRNA(Glu) to glutamate 1-semialdehyde (GSA).
  Evidence for the pathway: by sequence model
Step 2 of 2: Glutamate-1-semialdehyde 2,1-aminomutase, gene hemL (VFMJ11_2243), UniProt B5FAL8, EC 5.4.3.8
  (S)-4-amino-5-oxopentanoate = 5-aminolevulinate [RHEA:14265]
  Cofactors: pyridoxal 5'-phosphate
  Location: Cytoplasm
  Evidence for the pathway: by sequence model

Sub-pathway: coproporphyrinogen-III from 5-aminolevulinate
Step 2 of 4: Porphobilinogen deaminase, gene hemC (VFMJ11_0064), UniProt B5FF97, EC 2.5.1.61
  4 porphobilinogen + H2O = hydroxymethylbilane + 4 NH4(+) [RHEA:13185]
  Cofactors: dipyrromethane
  Evidence for the pathway: by sequence model
Step 4 of 4: Uroporphyrinogen decarboxylase, gene hemE (VFMJ11_2520), UniProt B5FC78, EC 4.1.1.37
  uroporphyrinogen III + 4 H(+) = coproporphyrinogen III + 4 CO2 [RHEA:19865]
  Location: Cytoplasm
  Function: Catalyzes the decarboxylation of four acetate groups of uroporphyrinogen-III to yield coproporphyrinogen-III.
  Evidence for the pathway: by sequence model
